MNXR104664: D Tagatose 1 phosphate kinase

Reaction: D-tagatofuranose 1,6-bisphosphate (MNXM1103932) + 3 H(+) (MNXM1) + ADP (MNXM40333) = D-Tagatose 1-phosphate (MNXM11293) + ATP (MNXM3)
Mass and charge balanced.
Compounds:
- D-tagatofuranose 1,6-bisphosphate (MNXM1103932; chebi:58694), C6H10O12P2, charge -4, SMILES O=P([O-])([O-])OC[C@H]1OC(O)(COP(=O)([O-])[O-])[C@@H](O)[C@H]1O
- H(+) (MNXM1; mnx:PROTON), H, charge 1, SMILES [H+]
- ADP (MNXM40333; chebi:456216), C10H12N5O10P2, charge -3, SMILES NC1=NC=NC2=C1N=CN2[C@@H]1O[C@H](COP(=O)([O-])OP(=O)([O-])[O-])[C@@H](O)[C@H]1O
- D-Tagatose 1-phosphate (MNXM11293; chebi:170862), C6H13O9P, charge 0, SMILES O=C(COP(=O)(O)O)[C@@H](O)[C@@H](O)[C@H](O)CO
- ATP (MNXM3; chebi:30616), C10H12N5O13P3, charge -4, SMILES NC1=NC=NC2=C1N=CN2[C@@H]1O[C@H](COP(=O)([O-])OP(=O)([O-])OP(=O)([O-])[O-])[C@@H](O)[C@H]1O

The same reaction in each source database:
- BiGG TAG1PK (D Tagatose 1 phosphate kinase): ADP C10H12N5O10P2 + H+ + D-Tagatose 1,6-biphosphate = ATP C10H12N5O13P3 + D-Tagatose-1-phosphate
